Protoheme biosynthesis in Nitratiruptor sp. (strain SB155-2)

Class: Porphyrin-containing compound metabolism

Sub-pathway: protoheme from protoporphyrin-IX
Step 1 of 1: Ferrochelatase, gene hemH (NIS_0734), UniProt A6Q2Y9, EC 4.98.1.1
  heme b + 2 H(+) = protoporphyrin IX + Fe(2+) [RHEA:22584]
  Location: Cytoplasm
  Evidence for the pathway: by sequence model
